Type: protein
Organism: Homo sapiens

Curated causal relations that act on it:
- FUS (RNA-binding protein FUS) represses the expression of [this protein] by post transcriptional regulation (indirect).
  Evidence (PMID 28515487; Mus musculus, spinal cord): This conclusion is also supported by the analysis of alternative splicing events in hFUS+/+; Smn+/− mice. As shown in Fig. 6b, the splicing of Dusp22, Mphosph9, Adarb1, hnRNP A2/B1, Gria4, Vps16, [this protein] and Agrin, which are significantly affected in hFUS+/+ mice, is not further modified by SMN decrease

Regulated entity: ATXN2
Identifier: Q99700
Protein name: Ataxin-2